Tiotropium Drug Metabolism Action Pathway (PW145418)

Organism: Homo sapiens
Category: Drug Action

Compounds and other labels in the diagram
Tiotropium